Genome-scale metabolic model of Staphylococcus epidermidis ATCC 12228 (BioModels MODEL2012220002): sep01210
Organism: Staphylococcus epidermidis ATCC 12228
25 reactions and 21 genes.

1. 2-aceto-2-hydroxybutanoate synthase (ACHBS), EC 2.2.1.6
   2-Oxobutanoate + H+ + Pyruvate => (S)-2-Aceto-2-hydroxybutanoate + CO2  (cytosol)
   Genes: (NP_765210.1 and NP_765211.1) or (NP_765211.1 and NP_765699.1)

2. Ketol-acid reductoisomerase (2-Acetolactate) (KARA2), EC 1.1.1.86
   (S)-2-Aceto-2-hydroxybutanoate + H+ + NADPH => (R)-2,3-Dihydroxy-3-methylpentanoate + NADP+  (cytosol)
   Genes: NP_765212.1

3. Dihydroxy-acid dehydratase (2,3-dihydroxy-3-methylpentanoate) (DHAD2), EC 4.2.1.9
   (R)-2,3-Dihydroxy-3-methylpentanoate => (S)-3-Methyl-2-oxopentanoate + H2O  (cytosol)
   Genes: NP_765209.1

4. Isoleucine transaminase (ILETA), EC 2.6.1.42
   2-Oxoglutarate + L-Isoleucine <=> (S)-3-Methyl-2-oxopentanoate + L-Glutamate  (cytosol)
   Genes: NP_763873.1

5. N-acetylglutamate synthase (ACGS), EC 2.3.1.1
   Acetyl-CoA + L-Glutamate => N-Acetyl-L-glutamate + CoA + H+  (cytosol)
   Genes: NP_764766.1

6. Acetylglutamate kinase (ACGK), EC 2.7.2.8
   N-Acetyl-L-glutamate + ATP => N-Acetyl-L-glutamyl 5-phosphate + ADP  (cytosol)
   Genes: NP_764765.1

7. N-acetyl-g-glutamyl-phosphate reductase (AGPR), EC 1.2.1.38
   N-Acetyl-L-glutamyl 5-phosphate + H+ + NADPH => N-Acetyl-L-glutamate 5-semialdehyde + NADP+ + Phosphate  (cytosol)
   Genes: NP_764767.1

8. Acetylornithine transaminase (ACOTA), EC 2.6.1.11
   N-Acetyl-L-glutamate 5-semialdehyde + L-Glutamate => N2-Acetyl-L-ornithine + 2-Oxoglutarate  (cytosol)
   Genes: NP_764764.1

9. Ornithine transacetylase (ORNTAC), EC 2.3.1.35
   N2-Acetyl-L-ornithine + L-Glutamate => N-Acetyl-L-glutamate + Ornithine  (cytosol)
   Genes: NP_763868.1 or NP_764766.1

10. Isocitrate dehydrogenase (NADP) (ICDHyr), EC 1.1.1.42
   Isocitrate + NADP+ <=> 2-Oxoglutarate + CO2 + NADPH  (cytosol)
   Genes: NP_764925.1

11. Leucine transaminase (LEUTA), EC 2.6.1.42, 2.6.1.6, 2.6.1.67
   2-Oxoglutarate + L-Leucine <=> 4-Methyl-2-oxopentanoate + L-Glutamate  (cytosol)
   Genes: NP_763873.1

12. Valine transaminase (VALTA), EC 2.6.1.42, 2.6.1.6
   3-Methyl-2-oxobutanoate + L-Glutamate => 2-Oxoglutarate + L-Valine  (cytosol)
   Genes: NP_763873.1

13. Acetolactate synthase (ACLS), EC 2.2.1.6
   H+ + 2 Pyruvate => (S)-2-Acetolactate + CO2  (cytosol)
   Genes: (NP_765210.1 and NP_765211.1) or (NP_765211.1 and NP_765699.1)

14. KARA1i, EC 1.1.1.86
   (S)-2-Acetolactate + H+ + NADPH => (R)-2,3-Dihydroxy-3-methylbutanoate + NADP+  (cytosol)
   Genes: NP_765212.1

15. Dihydroxy-acid dehydratase (2,3-dihydroxy-3-methylbutanoate) (DHAD1), EC 4.2.1.9
   (R)-2,3-Dihydroxy-3-methylbutanoate => 3-Methyl-2-oxobutanoate + H2O  (cytosol)
   Genes: NP_765209.1

16. 2-isopropylmalate synthase (IPPS), EC 2.3.3.13
   3-Methyl-2-oxobutanoate + Acetyl-CoA + H2O => 3-Carboxy-3-hydroxy-4-methylpentanoate + CoA + H+  (cytosol)
   Genes: NP_765213.1

17. 2-isopropylmalate hydratase (IPPMIb), EC 4.2.1.33
   2-Isopropylmaleate + H2O <=> 3-Carboxy-3-hydroxy-4-methylpentanoate  (cytosol)
   Genes: NP_765215.1 and NP_765216.2

18. Ketol-acid reductoisomerase (2,3-dihydroxy-3-methylbutanoate) (KARA1), EC 1.1.1.383, 1.1.1.86
   (R)-2,3-Dihydroxy-3-methylbutanoate + NADP+ => (S)-2-Acetolactate + H+ + NADPH  (cytosol)
   Genes: NP_765212.1

19. Aspartate-semialdehyde dehydrogenase (ASAD), EC 1.2.1.11
   L-Aspartate 4-semialdehyde + NADP+ + Phosphate <=> 4-Phospho-L-aspartate + H+ + NADPH  (cytosol)
   Genes: NP_764629.1

20. Aspartate kinase (ASPK), EC 2.7.2.4
   L-Aspartate + ATP => 4-Phospho-L-aspartate + ADP  (cytosol)
   Genes: NP_764563.1 or NP_764628.1

21. Citrate synthase (CS), EC 2.3.3.1, 2.3.3.16, 2.3.3.3
   Acetyl-CoA + H2O + Oxaloacetate => Citrate + CoA + H+  (cytosol)
   Genes: NP_764926.1

22. Aconitate hydratase (ACONT), EC 4.2.1.3
   Citrate <=> Isocitrate  (cytosol)
   Genes: NP_764587.1

23. 3-isopropylmalate dehydrogenase (IPMD), EC 1.1.1.85
   3-Carboxy-2-hydroxy-4-methylpentanoate + NAD+ => 3-Carboxy-4-methyl-2-oxopentanoate + H+ + NADH  (cytosol)
   Genes: NP_765214.1

24. 2-Oxo-4-methyl-3-carboxypentanoate decarboxylation (OMCDC), EC 1.1.1.85
   3-Carboxy-4-methyl-2-oxopentanoate + H+ => 4-Methyl-2-oxopentanoate + CO2  (cytosol)
   Genes: NP_765214.1 (can also be spontaneous)

25. 3-isopropylmalate dehydratase (IPPMIa), EC 4.2.1.33
   3-Carboxy-2-hydroxy-4-methylpentanoate <=> 2-Isopropylmaleate + H2O  (cytosol)
   Genes: NP_765215.1 and NP_765216.2